Type: protein
Organism: Homo sapiens

Curated causal relations that act on it:
- Ub:E2 (complex: E2 conjugating enzyme, Ubiquitin) up-regulates the activity of [this protein] by ubiquitination.
  Evidence (PMID 34199813; Homo sapiens): The ubiquitination process is mediated sequentially by three classes of enzymes consisting of a Ub-activating enzyme E1, a Ub-conjugating enzyme E2, and a Ub ligase E3. Ub is first activated by E1 in an adenosine 5′-triphosphate (ATP)-dependent manner t

Regulated entity: RNF113A
Identifier: O15541
Protein name: E3 ubiquitin-protein ligase RNF113A